Organism: Homo sapiens
Source: HPA subcellular, location

Members (16):
- ACAP2, ANKFY1, CLTA, CLTC, GRN, HGS, RAB5C, RPS6KC1, SNX1, SNX2, SNX6, TFRC, TMEM106B, TMEM192, VPS26A, VPS35

Category: Endosomes